Reaction: Tyramine + 3,4-Dihydroxybenzaldehyde <=> Norcraugsodine + H2O
KEGG reaction R08436

Equation
Tyramine + 3,4-Dihydroxybenzaldehyde <=> Norcraugsodine + H2O

Compounds
- H2O (C00001, H2O)
- Tyramine (C00483, C8H11NO)
- 3,4-Dihydroxybenzaldehyde (C16700, C7H6O3)
- Norcraugsodine (C21634, C15H15NO3)

Pathways
- Isoquinoline alkaloid biosynthesis (map00950)
- Biosynthesis of secondary metabolites (map01110)

Comment
- multi-step reaction
